A compound

Properties:
* Formula: C9H12O4
* Exact mass: 184.0736
* Mol weight: 184.19

Reactions:
* Phenylpropanoate + Oxygen + NADH + H+ <=> this compound + NAD+ (R06782, EC 1.14.12.19)
* this compound + NAD+ <=> 3-(2,3-Dihydroxyphenyl)propanoate + NADH + H+ (R06784, EC 1.3.1.87)

Pathways:
* Phenylalanine metabolism (map00360)
* Metabolic pathways (map01100)
* Microbial metabolism in diverse environments (map01120)
* Degradation of aromatic compounds (map01220)

Name of this compound: cis-3-(Carboxy-ethyl)-3,5-cyclo-hexadiene-1,2-diol
KEGG compound C11588
Also called: cis-3-(2-Carboxy-ethyl)-3,5-cyclo-hexadiene-1,2-diol; 3-(cis-5,6-Dihydroxycyclohexa-1,3-dien-1-yl)propanoate

Cross-references:
* PubChem: 13753
* ChEBI: 10472
* NIKKAJI: J2.775.230F
